Compound: 10-Formyltetrahydrofolate
KEGG compound C00234
Also called: 10-Formyl-THF

[Properties]
- Formula: C20H23N7O7
- Exact mass: 473.1659
- Mol weight: 473.44

[Reactions]
- 10-Formyltetrahydrofolate + NADP+ + H2O <=> Tetrahydrofolate + CO2 + NADPH + H+ (R00941, EC 1.5.1.6)
- Tetrahydrofolate + Formate + ATP <=> ADP + Orthophosphate + 10-Formyltetrahydrofolate (R00943, EC 6.3.4.3)
- 10-Formyltetrahydrofolate + H2O <=> Formate + Tetrahydrofolate (R00944, EC 3.5.1.10)
- ATP + 10-Formyltetrahydrofolate + L-Glutamate <=> ADP + Orthophosphate + (6R)-10-Formyltetrahydropteroyldiglutamate (R01654, EC 6.3.2.12, 6.3.2.17)
- 5,10-Methenyltetrahydrofolate + H2O <=> 10-Formyltetrahydrofolate + H+ (R01655, EC 3.5.4.9)
- L-Methionyl-tRNA + 10-Formyltetrahydrofolate <=> Tetrahydrofolate + N-Formylmethionyl-tRNA (R03940, EC 2.1.2.9)
- 10-Formyltetrahydrofolate + 5'-Phosphoribosylglycinamide <=> Tetrahydrofolate + 5'-Phosphoribosyl-N-formylglycinamide (R04325, EC 2.1.2.2)
- 10-Formyltetrahydrofolate + 1-(5'-Phosphoribosyl)-5-amino-4-imidazolecarboxamide <=> Tetrahydrofolate + 1-(5'-Phosphoribosyl)-5-formamido-4-imidazolecarboxamide (R04560, EC 2.1.2.3)
- 10-Formyltetrahydrofolate + UDP-L-Ara4N <=> Tetrahydrofolate + UDP-L-Ara4FN (R07660, EC 2.1.2.13)
- 10-Formyltetrahydrofolate + GDP-4-amino-4,6-dideoxy-alpha-D-mannose <=> Tetrahydrofolate + GDP-N-formyl-alpha-D-perosamine (R12790, EC 2.1.2.14)

[Pathways]
- One carbon pool by folate (map00670)
- Carbon fixation pathways in prokaryotes (map00720)
- Aminoacyl-tRNA biosynthesis (map00970)
- Metabolic pathways (map01100)
- Microbial metabolism in diverse environments (map01120)
- Carbon metabolism (map01200)
- Biosynthesis of cofactors (map01240)
- Antifolate resistance (map01523)

[Modules]
- C1-unit interconversion, prokaryotes (M00140)
- C1-unit interconversion, eukaryotes (M00141)
- Reductive acetyl-CoA pathway (Wood-Ljungdahl pathway) (M00377)

[Cross-references]
- CAS: 2800-34-2
- PubChem: 3533
- NIKKAJI: J356.348K
